ZNF740 (zinc finger protein 740)
Homo sapiens, CollecTRI2

Regulator class: DNA-binding transcription factor
Content: signed links from curated resources and from text mining of abstracts (ExTRI2); counts in brackets are statements of an increase or a decrease

Activated targets (1):
- GDF11 (growth differentiation factor 11): ExTRI2; PMID 29463625

Targets with no sign in the literature, given a positive sign by the database's default rules (2):
- MEF2C (myocyte enhancer factor 2C): ExTRI2; PMID 32318089
- NPPA (natriuretic peptide A): ExTRI2; PMID 36745292
